PASD1 (Homo sapiens): relations recorded in Comparative Toxicogenomics Database

PASD1 is affected by N(alpha)-methyl-L-tryptophan [PMID 31054353]; benzo[a]pyrene [PMID 30157460]; benzo[e]pyrene [PMID 30157460]; hydralazine [PMID 17183730]; methapyrilene [PMID 30157460]; sodium arsenite [PMID 25879800]; valproic acid [PMID 17183730, 29154799].